MNXR115652: ABC-11-RXN.cp

Reaction: a ferric hydroxamate complex (MNXM148794) [side 1] + H(+) (MNXM1) [side 1] + ADP (MNXM40333) [side 1] + phosphate (MNXM9) [side 1] = a ferric hydroxamate complex (MNXM148794) [side 2] + ATP (MNXM3) [side 1] + H2O (WATER) [side 1]
Mass and charge balanced. Transport between compartments.
EC numbers: 3.6.3.34 (Transferred entry: 7.2.2.16); 7.2.2.16 (ABC-type ferric hydroxamate transporter); 7.2.2.p

The same reaction in each source database:
- MetaCyc ABC-11-RXN: ATP [inside] + a ferric hydroxamate complex [outside] + H2O [inside] => ADP [inside] + phosphate [inside] + a ferric hydroxamate complex [inside] + H+ [inside]
- ModelSEED rxn27627 (ABC-11-RXN.cp): H2O [inside] + ATP [inside] + Ferric-Hydroxamate-Complexes [outside] = ADP [inside] + Phosphate [inside] + H+ [inside] + Ferric-Hydroxamate-Complexes [inside]
